Possible Homo sapiens genes, matched automatically to the figure's text: GIP, RGS2, PDE12

Caption: Overview of receptor- and transceptor-mediated nutrient activation of PKA in the yeast Saccharomyces cerevisiae. (A) Glucose binding to the G-protein-coupled receptor Gpr1, together with intracellular activation of the Ras proteins triggers activation of adenylate cyclase (Cyr1), to synthesize cAMP. The rapid increase in cAMP releases the Tpk catalytic subunits from the Bcy1 regulatory subunits of PKA, resulting in activation or downregulation of the many downstream targets of PKA: trehalase activity, trehalose and glycogen levels, stress tolerance, heat shock protein gene expression, cell wall strength, ribosomal protein gene expression and many other targets. (B) Addition of other essential nutrients, in the presence of a fermentable carbon source, to appropriately starved yeast cells triggers activation of the catalytic subunits of PKA, without any increase in the cAMP level. Nutrient sensing happens with a specific nutrient transceptor, different for each nutrient and previously known as substrate starvation-induced high-affinity transporters. How the signal is transmitted from the nutrient transceptor to PKA is under investigation.
Paper: Multiple Transceptors for Macro- and Micro-Nutrients Control Diverse Cellular Properties Through the PKA Pathway in Yeast: A Paradigm for the Rapidly Expanding World of Eukaryotic Nutrient Transceptors Up to Those in Human Cells. Fenella Steyfkens, et al. Front Pharmacol. 2018;9:191. PMC5890159, F1
Pathway figure: Nutrient activation of PKA in the yeast
